epithelial splicing regulatory protein 1/2
KEGG ortholog K14947
Symbol: ESRP1_2

## Diseases
* Deafness, autosomal recessive (H00605)

## Functional classification
* KEGG Orthology (KO) > Brite Hierarchies > Protein families: genetic information processing > Spliceosome
* Spliceosome > Other splicing related proteins > Spliceosome associated proteins (SAPs) > Other SAPs

## Genes in model organisms
* Homo sapiens (human): ESRP1, ESRP2
* Mus musculus (house mouse): Esrp1, Esrp2
* Drosophila melanogaster (fruit fly): fus
* Caenorhabditis elegans (nematode): sym-2
* Rattus norvegicus (rat): Esrp2, Esrp1
* Danio rerio (zebrafish): esrp1, esrp2

## References
* Warzecha CC et al. The epithelial splicing factors ESRP1 and ESRP2 positively and negatively regulate diverse types of alternative splicing events. RNA Biol 6:546-62 (2009) doi:10.4161/rna.6.5.9606
* Warzecha CC et al. ESRP1 and ESRP2 are epithelial cell-type-specific regulators of FGFR2 splicing. Mol Cell 33:591-601 (2009) doi:10.1016/j.molcel.2009.01.025
